Regulator: L3MBTL3 (L3MBTL histone methyl-lysine binding protein 3)
Species: Homo sapiens
Database: CollecTRI2
Regulator class: DNA-binding transcription factor
Content: signed links from curated resources and from text mining of abstracts (ExTRI2); counts in brackets are statements of an increase or a decrease

Repressed targets (2):
- E2F1 (E2F transcription factor 1): ExTRI2; PMID 29691401
- HIF1A (hypoxia inducible factor 1 subunit alpha): ExTRI2; PMID 36747531

Targets with no sign in the literature, given a positive sign by the database's default rules (5):
- L3MBTL1 (L3MBTL histone methyl-lysine binding protein 1): ExTRI2; PMID 24466405
- MBTD1 (mbt domain containing 1): ExTRI2; PMID 24466405
- SMARCC1 (SWI/SNF related BAF chromatin remodeling complex subunit C1): ExTRI2; PMID 36335117
- SMARCC2 (SWI/SNF related BAF chromatin remodeling complex subunit C2): ExTRI2; PMID 36335117
- SOX2 (SRY-box transcription factor 2): ExTRI2; PMID 30442713
